L-lysine biosynthesis via DAP pathway in Dinoroseobacter shibae (strain DSM 16493 / NCIMB 14021 / DFL 12)

Class: Amino-acid biosynthesis

Sub-pathway: (S)-tetrahydrodipicolinate from L-aspartate
Step 3 of 4: 4-hydroxy-tetrahydrodipicolinate synthase, gene dapA (Dshi_0149), UniProt A8LKQ5, EC 4.3.3.7
  L-aspartate 4-semialdehyde + pyruvate = (2S,4S)-4-hydroxy-2,3,4,5-tetrahydrodipicolinate + H2O + H(+) [RHEA:34171]
  Location: Cytoplasm
  Function: Catalyzes the condensation of (S)-aspartate-beta-semialdehyde [(S)-ASA] and pyruvate to 4-hydroxy-tetrahydrodipicolinate (HTPA).
  Evidence for the pathway: by sequence model
Step 4 of 4: 4-hydroxy-tetrahydrodipicolinate reductase, gene dapB (Dshi_3040), UniProt A8LL24, EC 1.17.1.8
  (S)-2,3,4,5-tetrahydrodipicolinate + NAD(+) + H2O = (2S,4S)-4-hydroxy-2,3,4,5-tetrahydrodipicolinate + NADH + H(+) [RHEA:35323]
  (S)-2,3,4,5-tetrahydrodipicolinate + NADP(+) + H2O = (2S,4S)-4-hydroxy-2,3,4,5-tetrahydrodipicolinate + NADPH + H(+) [RHEA:35331]
  Location: Cytoplasm
  Function: Catalyzes the conversion of 4-hydroxy-tetrahydrodipicolinate (HTPA) to tetrahydrodipicolinate.
  Evidence for the pathway: by sequence model

Sub-pathway: LL-2,6-diaminopimelate from (S)-tetrahydrodipicolinate (succinylase route)
Step 1 of 3: 2,3,4,5-tetrahydropyridine-2,6-dicarboxylate N-succinyltransferase, gene dapD (Dshi_0006), UniProt A8LJS9, EC 2.3.1.117
  (S)-2,3,4,5-tetrahydrodipicolinate + succinyl-CoA + H2O = (S)-2-succinylamino-6-oxoheptanedioate + CoA [RHEA:17325]
  Location: Cytoplasm
  Evidence for the pathway: by sequence model
Step 3 of 3: Succinyl-diaminopimelate desuccinylase, gene dapE (Dshi_0012), UniProt A8LJT5, EC 3.5.1.18
  N-succinyl-(2S,6S)-2,6-diaminopimelate + H2O = (2S,6S)-2,6-diaminopimelate + succinate [RHEA:22608]
  Cofactors: Zn(2+), Co(2+)
  Function: Catalyzes the hydrolysis of N-succinyl-L,L-diaminopimelic acid (SDAP), forming succinate and LL-2,6-diaminopimelate (DAP), an intermediate involved in the bacterial biosynthesis of lysine and meso-diaminopimelic acid, an essential component of bacterial cell walls.
  Evidence for the pathway: by sequence model
